Reaction: H(+) (MNXM1) + 3-oxosphinganine (MNXM559) + NADPH (MNXM738702) = NADP(+) (MNXM5) + sphinganine (MNXM733692)
Mass and charge balanced.
Compounds:
- H(+) (MNXM1; mnx:PROTON), H, charge 1, SMILES [H+]
- 3-oxosphinganine (MNXM559; chebi:58299), C18H38NO2, charge 1, SMILES CCCCCCCCCCCCCCCC(=O)[C@@H]([NH3+])CO
- NADPH (MNXM738702; chebi:57783), C21H26N7O17P3, charge -4, SMILES NC(=O)C1=CN([C@@H]2O[C@H](COP(=O)([O-])OP(=O)([O-])OC[C@H]3O[C@@H](N4C=NC5=C4N=CN=C5N)[C@H](OP(=O)([O-])[O-])[C@@H]3O)[C@@H](O)[C@H]2O)C=CC1
- NADP(+) (MNXM5; chebi:58349), C21H25N7O17P3, charge -3, SMILES NC(=O)C1=CC=C[N+]([C@@H]2O[C@H](COP(=O)([O-])OP(=O)([O-])OC[C@H]3O[C@@H](N4C=NC5=C4N=CN=C5N)[C@H](OP(=O)([O-])[O-])[C@@H]3O)[C@@H](O)[C@H]2O)=C1
- sphinganine (MNXM733692; chebi:57817), C18H40NO2, charge 1, SMILES CCCCCCCCCCCCCCC[C@@H](O)[C@@H]([NH3+])CO

The same reaction in each source database:
- BiGG: Nicotinamide adenine dinucleotide phosphate + Sphinganine C18H40NO2 = H+ + Nicotinamide adenine dinucleotide phosphate - reduced + 3 Dehydrosphinganine C18H38NO2
- KEGG: Sphinganine + NADP+ <=> 3-Dehydrosphinganine + NADPH + H+
- MetaCyc: sphinganine + NADP+ <= 3-dehydrosphinganine + NADPH + H+
- Rhea: sphinganine + NADP(+) = 3-oxosphinganine + NADPH + H(+)
- ModelSEED: NADP + Sphinganine = NADPH + H+ + 3-Dehydrosphinganine
- VMH: h + Nicotinamide adenine dinucleotide phosphate - reduced + (2S)-1-hydroxy-3-oxooctadecan-2-aminium => Nicotinamide adenine dinucleotide phosphate + sphinganine(1+)

Names: 3 Dehydrosphinganine reductase; 3-Dehydrosphinganine reductase; sphinganine:NADP+ 3-oxidoreductase; Sphinganine:NADP+ 3-oxidoreductase; 3-dehydrosphinganine reductase; 3-ketodihydrosphingosine reductase TSC10; 3-oxosphinganine reductase; 3-oxosphinganine:NADPH oxidoreductase; D-3-dehydrosphinganine reductase; D-3-oxosphinganine reductase; D-3-oxosphinganine:B-NADPH oxidoreductase; D-erythro-dihydrosphingosine:NADP+ 3-oxidoreductase; DSR; R02978; R_Sphinganine_NADP_3_oxidoreductase; 3-DEHYDROSPHINGANINE-REDUCTASE-RXN.r; 3-DEHYDROSPHINGANINE-REDUCTASE-RXN.v; R_Sphinganine_NADP__3_oxidoreductase; R_R02978_p
EC numbers: 1.1.1.102 (3-dehydrosphinganine reductase)
Source identifiers: BiGG 3DSPHR, BiGG 3DSPHRr, KEGG R02978, MetaCyc 3-DEHYDROSPHINGANINE-REDUCTASE-RXN, Rhea 22640, ModelSEED rxn02134, ModelSEED rxn17753, ModelSEED rxn17754, ModelSEED rxn31436, VMH 3DSPHR
MetaNetX MNXR94866
